sintGEM: Taurine and hypotaurine metabolism
Organism: Sungouiella intermedia
3 reactions and 3 genes.

- glutathione + L-alanine → L-cysteinylglycine + L-gamma-glutamyl-L-alanine in the cytoplasm. g-glutamyltransferase (EC 2.3.2.2, 3.4.19.13), encoded by YLR299W.
- H+ + L-glutamate → CO2 + gamma-aminobutyrate in the cytoplasm. glutamate decarboxylase (EC 4.1.1.15), encoded by YMR250W. PMID 11031268.
- H2O + L-glutamate + NAD → 2-oxoglutarate + ammonium + H+ + NADH in the cytoplasm. glutamate dehydrogenase (NAD) (EC 1.4.1.2), encoded by YDL215C. PMID 14554197.